Phenylalanine degradation

Source: MetaCrop pathway diagram (crop plants)
Compartment: cytosol

Processes:
1. L-phenylalanine <=> NH3 + trans-cinnamate
   catalysed by: EC 4.3.1.5 (now EC 4.3.1.23, 4.3.1.24 and 4.3.1.25)
